Curated chemical-gene interactions, Comparative Toxicogenomics Database
Organism: Chrysemys picta

Interactions in context:
- the compound binds to and results in increased activity of ESR1 protein (PMID 33049310)

Compound: cypermethrin (MeSH C017160)
